EC 1.5.8.1: dimethylamine dehydrogenase

Other names: DMADh
Class: Oxidoreductases (EC 1.-.-.-) > Acting on the CH-NH group of donors (EC 1.5.-.-) > With a flavin as acceptor (EC 1.5.8.-)
Reaction catalysed:
- dimethylamine + oxidized [electron-transfer flavoprotein] + H2O + H(+) = methylamine + reduced [electron-transfer flavoprotein] + formaldehyde
Rhea reactions: dimethylamine + oxidized [electron-transfer flavoprotein] + H2O + H(+) = methylamine + reduced [electron-transfer flavoprotein] + formaldehyde (RHEA:10204)
Comments:
- Formerly EC 1.5.99.10.
Cofactors recorded on its proteins: FMN (1), [4Fe-4S] cluster (1)

Swiss-Prot proteins (1 in 1 organisms):
- Hyphomicrobium sp. (strain x): dmd (Q48303)
